KE7 : Impaired, Vasodilation leads to KE8 : Increase, Vascular Resistance
Key event relationship 982, AOP-Wiki
Upstream event: KE7 : Impaired, Vasodilation
Downstream event: KE8 : Increase, Vascular Resistance

Taxa (evidence): Homo sapiens (moderate), Rattus norvegicus (low)
Life stages: All life stages (low)
Sex: Unspecific

Part of:
- Peptide Oxidation Leading to Hypertension (AOP 149)

Description:
Vasodilation decreases systemic vascular resistance (SVR; also known previously as Total Peripheral Resistance; TPR), the resistance to blood flow offered by the peripheral circulation, and blood pressure through relaxation of vascular smooth muscle cells (VSMCs) (Siddiqui, 2011). When vasodilation is impaired due to decreased NO availability, SVR and blood pressure become elevated.

Weight of evidence:
The overall weight of evidence for the KER was rated "moderate" due the fact that acute pharmacological manipulation of the NO pathway resulted in corresponding changes in SVR. However, in the context of the development of hypertension, the chronic effects of impaired vasodilation are much less clear.

Biological plausibility:
It is well-accepted that vasodilation and SVR are negatively correlated; blood flow is increased when blood vessels dilate due to a decrease in vascular resistance (Siddiqui, 2011). When vasodilation is impaired, SVR increases, in turn increasing blood pressure. Agents that cause hyperpolarization are potent vasodilators and activate potassium channels, while factors causing depolarization increase vascular tone (Nelson, 1990). Vascular tone is governed by the contractile activity of VSMCs in the walls of small arteries and arterioles, and is the major determinant of the resistance to blood flow through the circulation (Jackson, 2000). VSMCs from hypertensive animals have decreased functional voltage-gated potassium channels, which may contribute to depolarization. Two studies demonstrated that blockade of potassium channels completely inhibited NO-dependent vasodilation and increased SVR (Dessy et al., 2004; Berg et al., 2011). Inhibitors of eNOS activity (L-NAME, L-NMMA), which have been shown to decrease acetylcholine-induced vasorelaxation in animal studies (Li et al., 2007; Paulis et al., 2008), also caused an increase in SVR in human studies (Wilkinson et al., 2002; McVeigh et al., 2001; Brett et al., 1998). Overall, these results provide strong biological plausibility for this link.

Empirical evidence:
Include consideration of temporal concordance here
No direct evidence was found for this linkage; thus the empirical support is weak. One study indirectly showed a relationship between NO depletion and SVR, where infusion of L-NMMA (1.0 mg/kg/min) caused an increase in SVR by 63% and a 65% reduction in NO in 11 healthy volunteers after three minutes (Stamler et al., 1994). In rat small mesenteric arteries, treatment with L-NAME for five weeks decreased NO-dependent relaxation from 30% to less than 10%, but increased systolic and diastolic blood pressure to 26% and 40%, respectively (Paulis et al, 2008). Meta-analysis of clinical trials showing that infusion of the NO donor sodium nitroprusside led to a dose-dependent reduction in SVR (Eugene et al., 2016). In a study of 400 post-menopausal women with mild-moderate hypertension and impaired FMD, anti-hypertensive therapy for 6 months was shown to improve FMD by >10% in 250 women, whereas in 150 women, FMD did not significantly change (<10% change, Modena et al. 2002). Whilst the study demonstrates a linkage between vasodilation and hypertension in a large proportion of the study population, it raises a question regarding causality i.e. did NO-independent medication lower blood pressure, which in turn improved FMD? Furthermore, over a third of the population showed no change. It is possible that the medications used directly influenced key components of the NO (or other) pathways. Since the study did not elaborate on the medicatons used by the study cohort, this is impossible to determine.

Uncertainties and inconsistencies:
As mentioned above, acute pharmacological manipulation of the NO pathway results in expected changes in SVR. However, the link between chronically impaired vasodilation and SVR (the context of this AOP) is much less clear due to gaps in the literature. Epidemiological studies tend to investigate linkages between impaired vasodilation and cardiovascular events, as opposed to SVR and/or hypertension - making assessment of this KER difficult.
Furthermore, the complexity in the mechanisms influencing vascular re-modelling over time has hampered understanding of the phenomenon to date. The study by Modena et al. 2002 highlights that members of the general population respond differently to hypertensive therapy in the context of FMD improvement.

Quantitative understanding:
Is it known how much change in the first event is needed to impact the second? Are there known modulators of the response-response relationships? Are there models or extrapolation approaches that help describe those relationships?
There is very limited quantitative understanding of this linkage, however the evidence is directed towards "cardiovascular events", as opposed to specifically SVR and/or hypertension. A meta analysis by Ras et al. (2013) stated that "a 1% increase in FMD corresponds to a 14% decrease in future CVD events.". A total of 23 studies including 14,753 subjects were eligible for inclusion in the meta-analysis. For studies reporting continuous risk estimates, the pooled overall CVD risk was 0.92 (95%CI: 0.88; 0.95) per 1% higher FMD. The observed association seemed stronger (P-value<0.01) in diseased populations than in asymptomatic populations (0.87 (95%CI: 0.83; 0.92) and 0.96 (95%CI: 0.92; 1.00) per 1% higher FMD, respectively). For studies reporting categorical risk estimates, the pooled overall CVD risk for high vs. low FMD was similar in both types of populations, on average 0.49 (95%CI: 0.39; 0.62).
Similarly, Yeboah et al. (2007) concluded that FMD was a predictor of future cardiovascular (CVD) events and that systolic blood pressure per unit S.D. was a signficant (p=0.02) risk factor. However, they reported that FMD added little to current risk prediction scores for future CVD events.

Taxonomic applicability:
This relationship between impaired vasodilation and SVR was shown in human and rat studies.

References:
Berg, T., and Jensen, J. (2011). Simultaneous parasympathetic and sympathetic activation reveals altered autonomic control of heart rate, vascular tension, and epinephrine release in anesthetized hypertensive rats. Front. Neurol. 2, 71.
Brett, S.E., Cockcroft, J.R., Mant, T.G., Ritter, J.M., and Chowienczyk, P.J. (1998). Haemodynamic effects of inhibition of nitric oxide synthase and of L-arginine at rest and during exercise. J. Hypertens. 16, 429–435.
Dessy, C., Moniotte, S., Ghisdal, P., Havaux, X., Noirhomme, P., and Balligand, J.L. (2004). Endothelial beta3-adrenoceptors mediate vasorelaxation of human coronary microarteries through nitric oxide and endothelium-dependent hyperpolarization. Circulation 110, 948–954.
Eugene, A.R. (2016). The influences of nitric oxide, epinephrine, and dopamine on vascular tone: dose-response modeling and simulations. Hosp. Chron. Nosokomeiaka Chron. 11, 1–8.
Jackson, W.F. (2000). Ion channels and vascular tone. Hypertension 35, 173–178.
Li, J., Zhou, Z., Jiang, D.-J., Li, D., Tan, B., Liu, H., and Li, Y.-J. (2007). Reduction of NO- and EDHF-mediated vasodilatation in hypertension: role of asymmetric dimethylarginine. Clin. Exp. Hypertens. N. Y. N 1993 29, 489–501.
McVeigh, G.E., Allen, P.B., Morgan, D.R., Hanratty, C.G., and Silke, B. (2001). Nitric oxide modulation of blood vessel tone identified by arterial waveform analysis. Clin. Sci. Lond. Engl. 1979 100, 387–393.
Modena MG, Bonetti L, Coppi F, Bursi F, Rossi R Prognostic role of reversible endothelial dysfunction in hypertensive postmenopausal women. J Am Coll Cardiol. 2002, 40(3):505-10.
Nelson, M.T., Patlak, J.B., Worley, J.F., and Standen, N.B. (1990). Calcium channels, potassium channels, and voltage dependence of arterial smooth muscle tone. Am. J. Physiol. 259, C3–C18.
Paulis, L., Zicha, J., Kunes, J., Hojna, S., Behuliak, M., Celec, P., Kojsova, S., Pechanova, O., and Simko, F. (2008). Regression of L-NAME-induced hypertension: the role of nitric oxide and endothelium-derived constricting factor. Hypertens. Res. Off. J. Jpn. Soc. Hypertens. 31, 793–803.
Ras RT, Streppel MT, Draijer R, Zock PL. Flow-mediated dilation and cardiovascular risk prediction: a systematic review with meta-analysis. Int J Cardiol. 2013, 168(1):344-51.
Siddiqui, A. (2011). Effects of Vasodilation and Arterial Resistance on Cardiac Output. J. Clin. Exp. Cardiol. 02.
Stamler, J.S., Loh, E., Roddy, M.A., Currie, K.E., and Creager, M.A. (1994). Nitric oxide regulates basal systemic and pulmonary vascular resistance in healthy humans. Circulation 89, 2035–2040.
Wilkinson, I.B., MacCallum, H., Cockcroft, J.R., and Webb, D.J. (2002). Inhibition of basal nitric oxide synthesis increases aortic augmentation index and pulse wave velocity in vivo. Br. J. Clin. Pharmacol. 53, 189–192.
Yeboah J, Crouse JR, Hsu FC, Burke GL, Herrington DM. Brachial flow-mediated dilation predicts incident cardiovascular events
in older adults: the Cardiovascular Health Study. Circulation. 2007;115:2390–7.